Organism: Bos taurus
Type: enzyme
General function: Lipid transport and metabolism

Associated metabolites
Cobalamin

Protein: Methylmalonyl Coenzyme A mutase (gene MUT, UniProt Q0III1, BMDBP01252)